MNXR121912: RXN-7203.c

Reaction: 1D-myo-inositol 3,4-bisphosphate (MNXM1102961) + ATP (MNXM3) = 1D-myo-inositol 3,4,6-trisphosphate (MNXM114099) + H(+) (MNXM1) + ADP (MNXM40333)
Mass and charge balanced.
Compounds:
- 1D-myo-inositol 3,4-bisphosphate (MNXM1102961; chebi:83241), C6H10O12P2, charge -4, SMILES O=P([O-])([O-])O[C@H]1[C@H](O)[C@@H](O)[C@H](O)[C@H](O)[C@@H]1OP(=O)([O-])[O-]
- ATP (MNXM3; chebi:30616), C10H12N5O13P3, charge -4, SMILES NC1=NC=NC2=C1N=CN2[C@@H]1O[C@H](COP(=O)([O-])OP(=O)([O-])OP(=O)([O-])[O-])[C@@H](O)[C@H]1O
- 1D-myo-inositol 3,4,6-trisphosphate (MNXM114099; chebi:189099), C6H9O15P3, charge -6, SMILES O=P([O-])([O-])O[C@H]1[C@H](O)[C@H](O)[C@H](OP(=O)([O-])[O-])[C@@H](OP(=O)([O-])[O-])[C@@H]1O
- H(+) (MNXM1; mnx:PROTON), H, charge 1, SMILES [H+]
- ADP (MNXM40333; chebi:456216), C10H12N5O10P2, charge -3, SMILES NC1=NC=NC2=C1N=CN2[C@@H]1O[C@H](COP(=O)([O-])OP(=O)([O-])[O-])[C@@H](O)[C@H]1O

The same reaction in each source database:
- MetaCyc RXN-7203: D-myo-inositol (3,4)-bisphosphate + ATP => H+ + D-myo-inositol (3,4,6)-trisphosphate + ADP
- ModelSEED rxn24260 (RXN-7203.c): ATP + Inositol 3,4-bisphosphate = ADP + H+ + 1D-myo-inositol (3,4,6)-trisphosphate
- ModelSEED rxn32680 (RXN-7203; rxn1230_m): ATP + Inositol 3,4-bisphosphate = ADP + H+ + 1D-myo-inositol (3,4,6)-trisphosphate
